Organism: Mus musculus
Source: PhosphoSitePlus regulatory sites

Modified sites with a known effect (1):
- S24 phosphorylation: QAAPKAPsKKEKKKG | function: molecular association, regulation; receptor internalization, inhibited | protein binding: VEGFR2 (disrupted); VEGFR3 (disrupted) | PMID 23354168

Protein: Dab2 (disabled 2, mitogen-responsive phosphoprotein)
Protein type: Adaptor/scaffold; Tumor suppressor
UniProt: P98078
